Pathway figure: Interaction network of selected proteins with changes in their abundance in the liver of rats exposed to distress and piracetam
Paper: Liver proteome alterations in psychologically distressed rats and a nootropic drug. Raquel González-Fernández, et al. PeerJ. 2021;9:e11483. PMC8140599, F3
Candidate Homo sapiens genes, from OCR of the figure and alias matching: VIM, CDC42, HTRA2, AIM2, PSMA8, MT-CO2, PAND3, SOD1, MAST3, PRD, GPI, RAD23B, MAST2, CANX, SLC25A13, SEC13, PDIA6, CPT2, UGGT1, GANAB, FADS2, AP2A2
Candidate Mus musculus genes, from OCR of the figure and alias matching: Vim, Cdc42, Htra2, Aim2, Psma8, mt-Co2, Psmc2, Sod1, Mast3, Rad23b, Mast2, Canx, Far, Acaa1a, Slc25a13, Sec13, Pdia6, Cpt2, Uggt1, Ganab, fa, Fads2, Ap2a2

Caption: Proteins involved in redox metabolism, GSH metabolism, PD, NAFLD, PPAR signaling pathway, protein processing in ER, metabolism of xenobiotics by Cyt P450, and apoptosis were grouped into sixteen clusters using STRING database. The protein interaction network showed a close relationship among these pathways. Clusters were grouped into five sets distributed around a central group with proteins involved in redox status homeostasis. Edges represent protein-protein associations made using STRING database with a medium confidence level (0.4). Protein clustering was carried out by the Markov Cluster Algorithm (MCL) with a specific inflation parameter of 3. The different colors in circles indicate diverse clusters. Solid lines represent protein interactions that belong to the same cluster. Dashed lines represent protein interactions belonging to a distinct cluster. The line thickness shows the strength of evidence, with thicker connections presenting higher confidence in the protein-protein interaction (the detailed description of the clusters is shown in ). The colored ellipses show the regrouping of the closest clusters.
